deoxysarpagine hydroxylase
Rhea reaction RHEA:14237

Enzyme classification: EC 1.14.14.136, deoxysarpagine hydroxylase
Equation: 10-deoxysarpagine + reduced [NADPH--hemoprotein reductase] + O2 = sarpagine + oxidized [NADPH--hemoprotein reductase] + H2O + H(+)
Left side:
- 10-deoxysarpagine: CHEBI:16060; formula C19H22N2O, charge 0; SMILES C/C=C1/CN2[C@H]3C[C@@H]1[C@@H](CO)[C@@H]2Cc1c3[nH]c2ccccc12
- reduced [NADPH--hemoprotein reductase]: GENERIC:11964; reactive part FMNH2 (CHEBI:57618)
- O2 [dioxygen]: CHEBI:15379; formula O2, charge 0; SMILES O=O
Right side:
- sarpagine: CHEBI:9036; formula C19H22N2O2, charge 0; SMILES C/C=C1/CN2[C@H]3C[C@@H]1[C@@H](CO)[C@@H]2Cc1c3[nH]c2ccc(O)cc12
- oxidized [NADPH--hemoprotein reductase]: GENERIC:11965; reactive part FMN (CHEBI:58210)
- H2O [water]: CHEBI:15377; formula H2O, charge 0; SMILES O
- H(+) [hydron]: CHEBI:15378; formula H, charge 1; SMILES [H+]
Reaction SMILES (left to right): [H]/C(C)=C1\CN2[C@@]3([H])C[C@]1([H])[C@@]([H])(CO)[C@]2([H])CC1=C3NC2=CC=CC=C21.CC1=C(C)C=C2C(=C1)NC1=C(NC(=O)NC1=O)N2C[C@H](O)[C@H](O)[C@H](O)COP(=O)([O-])[O-].O=O>>[H]/C(C)=C1\CN2[C@@]3([H])C[C@]1([H])[C@@]([H])(CO)[C@]2([H])CC1=C3NC2=CC=C(O)C=C21.CC1=C(C)C=C2C(=C1)/N=C1/C(=O)[N-]C(=O)N=C1N2C[C@H](O)[C@H](O)[C@H](O)COP(=O)([O-])[O-].[H]O[H].[H+]
Status: approved, chemically balanced.
Gene Ontology function: GO:0033775 deoxysarpagine hydroxylase activity
Cross-references: MetaCyc 1.14.13.91-RXN; KEGG R05828

Literature: PMID:12057637
